A KEGG ortholog group

## Diseases
Primary microcephaly (H00269)

## Functional classification
KEGG Orthology (KO) > Brite Hierarchies > Protein families: genetic information processing > Chromosome and associated proteins
Chromosome and associated proteins > Eukaryotic type > Centrosome formation proteins > Pericentriolar materials (PCM) > Other PCM proteins
Chromosome and associated proteins > Eukaryotic type > Centrosome formation proteins > Centrosome duplication proteins > Regulators of centriole replication

This ortholog is CDK5 regulatory subunit-associated protein 2.
KEGG ortholog K16542
Symbol: CDK5RAP2

## Genes in model organisms
Homo sapiens (human): CDK5RAP2
Mus musculus (house mouse): Cdk5rap2
Rattus norvegicus (rat): Cdk5rap2
Danio rerio (zebrafish): cdk5rap2

## References
Fong KW et al. CDK5RAP2 is a pericentriolar protein that functions in centrosomal attachment of the gamma-tubulin ring complex. Mol Biol Cell 19:115-25 (2008) doi:10.1091/mbc.E07-04-0371
Graser S et al. Cep68 and Cep215 (Cdk5rap2) are required for centrosome cohesion. J Cell Sci 120:4321-31 (2007) doi:10.1242/jcs.020248
